holomycin biosynthesis (MetaCyc pathway; reactions matched in BKMS-react)

1. acetyl-CoA + holothin = holomycin + coenzyme A
   enzyme:  (EC 2.3.1)
   note: natural substrates
   ids: MetaCyc RXN-16663
2. acetyl-CoA + dithioholothin = dithioholomycin + coenzyme A
   enzyme:  (EC 2.3.1)
   note: natural substrates
   ids: MetaCyc RXN-16879
3. dithioholothin + dioxygen = holothin + hydrogen peroxide
   enzyme:  (EC 1.8.3.M1)
   note: natural substrates
   ids: MetaCyc RXN-16869
4. dithioholomycin + dioxygen = holomycin + hydrogen peroxide
   enzyme:  (EC 1.8.3.M1)
   note: natural substrates
   ids: MetaCyc RXN-16870
5. (5E)-3-amino-4-sulfanyl-5-(sulfanylmethylidene)pyrrolidin-2-one + oxidized electron carrier = (5E)-3-imino-4-sulfanyl-5-(sulfanylmethylidene)pyrrolidin-2-one + H+ + reduced two electron carrier
   enzyme:  (EC 1.4.99)
   note: natural substrates, generic
   ids: MetaCyc RXN-16872
6. L-cysteinyl-[HlmE non-ribosomal peptide synthetase] + oxidized electron carrier = (2E)-2-amino-3-sulfanylprop-2-enoyl-[HlmE non-ribosomal peptide synthetase] + reduced two electron carrier
   enzyme: no enzyme assigned
   note: natural substrates, generic, protein
   ids: MetaCyc RXN-16875
7. (2E)-2-amino-3-sulfanylprop-2-enoyl-[HlmE non-ribosomal peptide synthetase] + L-cysteine + oxidized electron carrier + ATP = (2E)-2-[(2E)-2-azanidyl-3-sulfanylprop-2-enamido]-3-[HlmE non-ribosomal peptide synthetase] + reduced two electron carrier + AMP + diphosphate + H+
   enzyme:  (EC 6.3.2)
   note: natural substrates, generic, protein
   ids: MetaCyc RXN-16876
8. HlmE non-ribosomal peptide synthetase + L-cysteine + ATP = L-cysteinyl-[HlmE non-ribosomal peptide synthetase] + AMP + diphosphate
   enzyme:  (EC 6.3.2)
   note: natural substrates, generic, protein
   ids: MetaCyc RXN-16874
9. (5E)-3-imino-4-sulfanyl-5-(sulfanylmethylidene)pyrrolidin-2-one = dithioholothin
   enzyme: no enzyme assigned
   note: natural substrates
   ids: MetaCyc RXN-16871
10. (2E)-2-[(2E)-2-azanidyl-3-sulfanylprop-2-enamido]-3-[HlmE non-ribosomal peptide synthetase] = 4-amino-2-(methanethioyl)-5-oxo-3-sulfanylpyrrolidine-2-carboxyl-[HlmE non-ribosomal peptide synthetase]
   enzyme: no enzyme assigned
   note: natural substrates, generic, protein
   ids: MetaCyc RXN-16877
11. 4-amino-2-(methanethioyl)-5-oxo-3-sulfanylpyrrolidine-2-carboxyl-[HlmE non-ribosomal peptide synthetase] + H2O = 4-amino-2-(methanethioyl)-5-oxo-3-sulfanylpyrrolidine-2-carboxylate + HlmE non-ribosomal peptide synthetase + H+
   enzyme:  (EC 3.1.2)
   note: natural substrates, generic, protein
   ids: MetaCyc RXN-16878
12. 4-amino-2-(methanethioyl)-5-oxo-3-sulfanylpyrrolidine-2-carboxylate + H+ = (5E)-3-amino-4-sulfanyl-5-(sulfanylmethylidene)pyrrolidin-2-one + CO2
   enzyme:  (EC 4.1.1)
   note: natural substrates
   ids: MetaCyc RXN-16873
Gene names in square brackets are Swiss-Prot proteins with that EC number.